Organism: Homo sapiens
Category: Metabolite Pathway / Metabolic

## Summary
Gadoversetamide is a drug that is not metabolized by the human body as determined by current research and biotransformer analysis. Gadoversetamide passes through the liver and is then excreted from the body mainly through the kidney.

## Proteins
Solute carrier organic anion transporter family member 1B1 (SLCO1B1, Q9Y6L6)

## Compounds and other labels in the diagram
1,1-Dimethylbiguanide; Gadoversetamide; Liver

## References
PMID 29126136, PMID 10358072, PMID 10601278, PMID 10644574

Pathway: 1,1-Dimethylbiguanide Drug Metabolism Pathway (SMP0145440, PW147109)